CFAP52 (Homo sapiens): relations recorded in Comparative Toxicogenomics Database
Pathway Commons computed the links between genes from records about chemicals. Many just mean that two genes share a chemical or a treatment in the cited papers.

CFAP52 is affected by Aflatoxin B2 alpha [PMID 30157460]; CGP 52608 [PMID 28238834]; O-methyleugenol [PMID 32234424]; S-(1,2-dichlorovinyl)-L-cysteine [PMID 35811015]; aflatoxin B1 [PMID 27153756]; benzo[a]pyrene [PMID 22228805, 27901495, 32234424]; benzo[e]pyrene [PMID 30157460]; butanal [PMID 26079696]; cisplatin [PMID 27392435]; copper(II) sulfate [PMID 19549813]; entinostat [PMID 27188386]; lipopolysaccharide [PMID 35811015]; methapyrilene [PMID 30157460]; propanal [PMID 26079696]; rotenone [PMID 29955902]; valproic acid [PMID 29154799].
CFAP52 is in a complex with RORA.